Regulation of the FOXO3a survival, and glycolysis pathways under hypoxia in Spalax
Transcriptome analysis of the spalax hypoxia survival response includes suppression of apoptosis and tight control of angiogenesis. Assaf Malik, et al. BMC Genomics. 2012;13:615-615. PMC3533650, F10

Regulation of the FOXO3a survival, and glycolysis pathways under hypoxia in Spalax. Green/red background denotes up/down regulation of Spalax genes under hypoxia. Top: mu6 results superimposed on the FOXO3a cell survival pathway scheme as originally published in []. Bottom: br6 results superimposed on the lactate synthesis and clearance pathways scheme as originally published in [].

Candidate Homo sapiens genes, from OCR of the figure and alias matching: MTOR, PTEN, CITED2, MYC, HK2, PDK1, LDHA
